Reaction: H+ + NADPH + D-Glucose <-> NADP+ + D-Sorbitol (SABIO-RK)

Bos taurus: aldehyde reductase (EC 1.1.1.21).
  - NADPH + H+ + D-Glucose => D-Sorbitol + NADP+; rate law Michaelis-Menten; pH 7.2, 27 °C; kcat/Km(D-Glucose) 7783 ± 600 M^-1 s^-1, Km(D-Glucose) 0.0129 ± 0.0013 M, concentration(D-Glucose) 0 to 0.258 M, Km(D-Glucose) 3.23e-05 ± 3.3e-06 M, concentration(NADPH) 0.00016 M, kcat 0.2517 ± 0.09 s^-1
  - D-Glucose + NADPH + H+ => NADP+ + D-Sorbitol; rate law Michaelis-Menten; pH 7.2, 27 °C; Km(NADPH) 1e-06 M, kcat 0.2517 ± 0.09 s^-1
  - NADPH + H+ + D-Glucose => NADP+ + D-Sorbitol; rate law Sequential ordered Bi Bi; recombinant; pH 6.2, 37 °C; kcat/Km(D-Glucose) 2.5 M^-1 s^-1, concentration(D-Glucose) 0 to 0.08 M, Km(D-Glucose) 0.12 M, concentration(NADPH) 0 to 5e-05 M, kcat/Km(NADPH) 3.1e+04 M^-1 s^-1, Kd(NADPH) 5.41e-06 ± 5e-07 M, Km(NADPH) 8.2e-06 ± 1e-06 M, kcat 0.28 to 0.3 s^-1, Vmax 8.167e-06 to 8.333e-06 mol s^-1 g^-1
  - NADPH + D-Glucose + H+ => D-Sorbitol + NADP+; rate law Sequential ordered Bi Bi; recombinant; pH 6.2, 37 °C; Km(D-Glucose) 0.0218 ± 0.003 M, Kd(NADPH) 5.41e-06 ± 5e-07 M, concentration(D-Glucose) 0 to 0.08 M, Km(NADPH) 8.2e-06 ± 1e-06 M, Vmax 1.667e-07 mol s^-1 g^-1, concentration(NADPH) 0 to 5e-05 M
  - D-Glucose + NADPH + H+ => NADP+ + D-Sorbitol; rate law Noncompetitive product inhibition; recombinant; pH 6.2, 37 °C; concentration(NADPH) 5e-05 M, concentration(D-Glucose) 0 to 0.08 M, Km(D-Glucose) 0.12 M, kcat 0.3 s^-1, Vmax 8.333e-06 mol s^-1 g^-1, Ki(D-Sorbitol) 1.9 M, concentration(D-Sorbitol) 0 to 9e-05 M, Ki(D-Sorbitol) 1.7 M
  - NADPH + H+ + D-Glucose => D-Sorbitol + NADP+; rate law Noncompetitive product inhibition; recombinant; pH 6.2, 37 °C; Ki(D-Sorbitol) 2.8 M, kcat 0.28 s^-1, concentration(D-Glucose) 0.08 M, Ki(D-Sorbitol) 2.25 M, Km(NADPH) 9e-06 M, Vmax 8.167e-06 mol s^-1 g^-1, concentration(D-Sorbitol) 0 to 7e-05 M, concentration(NADPH) 0 to 5e-05 M
  - D-Glucose + NADPH + H+ => NADP+ + D-Sorbitol; rate law Noncompetitive product inhibition; recombinant; pH 6.2, 37 °C; kcat 0.3 s^-1, Ki(NADP+) 0.000135 M, Ki(NADP+) 3e-05 M, concentration(NADP+) 0 to 9e-05 M, Km(D-Glucose) 0.12 M, concentration(NADPH) 5e-05 M, concentration(D-Glucose) 0 to 0.08 M, Vmax 8.333e-06 mol s^-1 g^-1
  - H+ + NADPH + D-Glucose => NADP+ + D-Sorbitol; rate law Competitive product inhibition; recombinant; pH 6.2, 37 °C; concentration(D-Glucose) 0.08 M, kcat 0.28 s^-1, Ki(NADP+) 6e-05 M, concentration(NADPH) 0 to 5e-05 M, Vmax 8.167e-06 mol s^-1 g^-1, Km(D-Glucose) 9e-06 M, concentration(NADP+) 0 to 9e-05 M
  - D-Glucose + NADPH + H+ => D-Sorbitol + NADP+; rate law Noncompetitive inhibition; recombinant; pH 6.2, 37 °C; concentration(D-Glucose) 0 to 0.08 M, Vmax 8.333e-06 mol s^-1 g^-1, Ki(Sulindac) 1.05e-06 M, Ki(Sulindac) 9e-07 M, Km(D-Glucose) 0.12 M, kcat 0.3 s^-1, concentration(NADPH) 5e-05 M
  - NADPH + H+ + D-Glucose => NADP+ + D-Sorbitol; rate law Uncompetitive inhibition; recombinant; pH 6.2, 37 °C; Ki(Sulindac) 1.5e-06 M, kcat 0.28 s^-1, Km(NADPH) 9e-06 M, Vmax 8.167e-06 M s^-1 g^-1, concentration(NADPH) 0 to 5e-05 M, concentration(D-Glucose) 0.08 M
  - H+ + D-Glucose + NADPH => NADP+ + D-Sorbitol; rate law Noncompetitive inhibition; recombinant; pH 6.2, 37 °C; Vmax 8.333e-06 mol s^-1 g^-1, concentration(NADPH) 5e-05 M, kcat 0.3 s^-1, concentration(D-Glucose) 0 to 0.08 M, Ki(FPL 58665) 3.2e-06 M, Km(D-Glucose) 0.12 M, Ki(FPL 58665) 1.5e-06 M
  - D-Glucose + H+ + NADPH => D-Sorbitol + NADP+; rate law Uncompetitive inhibition; recombinant; pH 6.2, 37 °C; Km(NADPH) 9e-06 M, Vmax 8.167e-06 mol s^-1 g^-1, kcat 0.28 s^-1, Ki(FPL 58665) 6.6e-06 M, concentration(NADPH) 0 to 5e-05 M, concentration(D-Glucose) 0.08 M
  - D-Glucose + NADPH + H+ => D-Sorbitol + NADP+; rate law Competitive inhibition; recombinant; pH 6.2, 37 °C; concentration(NADPH) 0 to 5e-05 M, Vmax 8.167e-06 M s^-1 g^-1, kcat 0.28 s^-1, Ki(Procion Red) 3.5e-06 M, concentration(D-Glucose) 0.08 M, Km(NADPH) 9e-06 M
  - NADPH + H+ + D-Glucose => NADP+ + D-Sorbitol; rate law Competitive inhibition; recombinant; pH 6.2, 37 °C; Ki(Adenosine 2',5'-bisphosphate) 2e-05 M, concentration(D-Glucose) 0.08 M, kcat 0.28 s^-1, concentration(NADPH) 0 to 5e-05 M, Vmax 8.167e-06 mol s^-1 g^-1, Km(NADPH) 9e-06 M
  - NADPH + D-Glucose + H+ => NADP+ + D-Sorbitol; rate law Competitive inhibition; recombinant; pH 6.2, 37 °C; kcat 0.28 s^-1, Km(NADPH) 9e-06 M, concentration(NADPH) 0 to 5e-05 M, Ki(Nicotinamide) 1e-05 M, Vmax 8.167e-06 mol s^-1 g^-1, concentration(D-Glucose) 0.08 M
Bos taurus: aldehyde reductase (EC 1.1.1.21), AKR1B1 (P16116). Source: A study of three enzymes acting on glucose in the lens of different species (PMID 6048806).
  - D-Glucose + NADPH + H+ => NADP+ + D-Sorbitol; tissue lens; rate law Michaelis-Menten; pH 7.2; concentration(D-Glucose) 0.003 to 0.03 M, concentration(NADPH) 0.0002 M, Km(D-Glucose) 0.0285 M
Candida intermedia: aldehyde reductase (EC 1.1.1.21). Source: Multiple forms of xylose reductase in Candida intermedia: comparison of their functional properties using quantitative structure-activity relationships, steady-state kinetic analysis, and pH studies (PMID 14690376).
  - NADPH + H+ + D-Glucose => NADP+ + D-Sorbitol; rate law Michaelis-Menten; pH 7, 25 °C; concentration(NADPH) 0.00022 M, kcat/Km(D-Glucose) 1.37e+06 M^-1 s^-1, kcat 8.2 s^-1, Km(D-Glucose) 6e-06 M
Cryptococcus flavus: aldehyde reductase (EC 1.1.1.21).
  - D-Glucose + H+ + NADPH => NADP+ + D-Sorbitol; rate law Michaelis-Menten; recombinant; pH 7, 25 °C; Km(D-Glucose) 2.5e-06 M, kcat 5 s^-1, kcat/Km(D-Glucose) 2e+06 M^-1 s^-1, concentration(NADPH) 0.00022 M
Homo sapiens: glucuronate reductase (EC 1.1.1.19). Source: The reduction of glyceraldehyde by human erythrocytes. L-hexonate dehydrogenase activity (PMID 4825223).
  - D-Glucose + H+ + NADPH => D-Sorbitol + NADP+; tissue erythrocyte; pH 7.4, 37 °C; concentration(NADPH) 0.0002 M, Km(D-Glucose) 0.396 M
Homo sapiens: glucuronate reductase (EC 1.1.1.19). Source: Polyol-pathway enzymes of human brain. Partial purification and properties of aldose reductase and hexonate dehydrogenase (PMID 6773519).
  - H+ + D-Glucose + NADPH => D-Sorbitol + NADP+; tissue brain; rate law Michaelis-Menten; pH 6.2, 30 °C; Km(D-Glucose) 0.39 M, concentration(NADPH) 0.00012 M
Homo sapiens: aldehyde reductase (EC 1.1.1.21). Source: Purification and characterization of human testis aldose and aldehyde reductase (PMID 1901806).
  - H+ + D-Glucose + NADPH => D-Sorbitol + NADP+; tissue testis; concentration(NADPH) 0.00015 M, kcat 0.614 ± 0.035 s^-1, kcat/Km(D-Glucose) 11 M^-1 s^-1, Km(D-Glucose) 0.0573 ± 0.0033 M
Homo sapiens: aldehyde reductase (EC 1.1.1.21), AKR1B10 (O60218). Source: Identification and characterization of a novel human aldose reductase-like gene (PMID 9565553).
  - NADPH + H+ + D-Glucose => NADP+ + D-Sorbitol; rate law Michaelis-Menten; recombinant; pH 7, 30 °C; Km(D-Glucose) 0.052 M, concentration(NADPH) 0.0002 M, kcat 1.833 s^-1, concentration(D-Glucose) 0 to 0.02 M
Homo sapiens: aldehyde reductase (EC 1.1.1.21), AKR1B1 (P15121). Source: Reduction of trioses by NADPH-dependent aldo-keto reductases. Aldose reductase, methylglyoxal, and diabetic complications (PMID 1537826).
  - D-Glucose + H+ + NADPH => NADP+ + D-Sorbitol; tissue placenta; rate law Michaelis-Menten; pH 7, 25 °C; Km(D-Glucose) 0.07 M, concentration(NADPH) 0.0001 M, kcat/Km(D-Glucose) 15.17 M^-1 s^-1
Homo sapiens: aldehyde reductase (EC 1.1.1.21), AKR1B1 (P15121). Source: Purification and characterization of the recombinant human aldose reductase expressed in baculovirus system (PMID 1905957).
  - D-Glucose + H+ + NADPH => D-Sorbitol + NADP+; tissue retina; recombinant; 25 °C; concentration(NADPH) 0.00015 M, kcat 0.48 s^-1, concentration(D-Glucose) 0.05 to 0.2 M, kcat/Km(D-Glucose) 4.89 M^-1 s^-1, Km(D-Glucose) 0.0981 M
  - NADPH + H+ + D-Glucose => NADP+ + D-Sorbitol; tissue retina; cofactor Ammonium sulfate; recombinant; 25 °C; concentration(NADPH) 0.00015 M, kcat/Km(D-Glucose) 3.76 M^-1 s^-1, concentration(D-Glucose) 0.05 to 0.2 M, Km(D-Glucose) 0.311 M, concentration(Ammonium sulfate) 0.3 M, kcat 1.17 s^-1
Homo sapiens: aldehyde reductase (EC 1.1.1.21), AKR1B1 (P15121). Source: Polyol-pathway enzymes of human brain. Partial purification and properties of aldose reductase and hexonate dehydrogenase (PMID 6773519).
  - D-Glucose + H+ + NADPH => NADP+ + D-Sorbitol; tissue brain; rate law Michaelis-Menten; pH 6.2, 30 °C; Km(D-Glucose) 0.09 M, concentration(NADPH) 0.00012 M
Homo sapiens: aldehyde reductase (EC 1.1.1.21), AKR1B1 (P15121). Source: Purification and characterization of human-brain aldose reductase (PMID 6814912).
  - H+ + NADPH + D-Glucose => D-Sorbitol + NADP+; tissue brain; rate law Michaelis-Menten; pH 7, 25 °C; concentration(NADPH) 8e-05 M, kcat 0.44 s^-1, Km(D-Glucose) 0.095 M
Homo sapiens: aldehyde reductase (EC 1.1.1.21), AKR1B1 (P15121). Source: Aldose reductase from human tissues (PMID 6815419).
  - D-Glucose + H+ + NADPH => D-Sorbitol + NADP+; tissue brain; rate law Michaelis-Menten; pH 7; Km(D-Glucose) 0.09 M, concentration(NADPH) 8e-05 M, Vmax 4.567e-06 mol s^-1 g^-1
Homo sapiens: aldehyde reductase (EC 1.1.1.21), AKR1B1 (P15121). Source: Identification and characterization of a novel human aldose reductase-like gene (PMID 9565553).
  - D-Glucose + H+ + NADPH => D-Sorbitol + NADP+; rate law Michaelis-Menten; recombinant; pH 6.2, 30 °C; kcat 1.817 s^-1, concentration(NADPH) 0.0002 M, concentration(D-Glucose) 0 to 0.02 M, Km(D-Glucose) 0.069 M
Oryctolagus cuniculus: aldehyde reductase (EC 1.1.1.21), AKR1B1 (P15122). Source: Effects of elevated glucose concentrations on the metabolism of the aortic wall (PMID 4640951).
  - H+ + NADPH + D-Glucose => D-Sorbitol + NADP+; tissue aorta; pH 6.2, 30 °C; concentration(NADPH) 0.0001 M, Km(D-Glucose) 0.056 M
Sus scrofa: aldehyde reductase (EC 1.1.1.21), AKR1B1 (P80276). Source: Pig muscle aldehyde reductase. Identity of pig muscle aldehyde reductase with pig lens aldose reductase and with the low Km aldehyde reductase of pig brain and pig kidney (PMID 6339488).
  - H+ + D-Glucose + NADPH => NADP+ + D-Sorbitol; tissue muscle; recombinant; pH 6.5, 30 °C; concentration(NADPH) 0.00016 M, kcat/Km(D-Glucose) 23 M^-1 s^-1, kcat 1.2 s^-1, Km(D-Glucose) 0.051 ± 0.008 M
Trichoderma reesei: With NAD(+) or NADP(+) as acceptor (EC 1.1.1), xyl1 (Q876L8). Source: The D-xylose reductase of Hypocrea jecorina is the major aldose reductase in pentose and D-galactose catabolism and necessary for beta-galactosidase and cellulase induction by lactose (PMID 17924946).
  - H+ + D-Glucose + NADPH => D-Sorbitol + NADP+; rate law Michaelis-Menten; recombinant; pH 7, 30 °C; kcat 4.8 ± 0.2 s^-1, Vmax 6.6e-05 ± 3e-06 katal g^-1, Km(D-Glucose) 0.366 ± 0.043 M, kcat/Km(D-Glucose) 13 ± 2 M^-1 s^-1, concentration(NADPH) 0.00015 M, concentration(D-Glucose) 0.005 to 0.1 M
  - D-Sorbitol + NADP+ => H+ + NADPH + D-Glucose; rate law Michaelis-Menten; recombinant; pH 8.6, 30 °C; concentration(NADP+) 0.00015 M, Vmax 1.8e-05 ± 1e-06 katal g^-1, kcat 1.3 ± 0.06 s^-1, Km(D-Sorbitol) 0.159 ± 0.023 M, kcat/Km(D-Sorbitol) 8 ± 1 M^-1 s^-1, concentration(D-Sorbitol) 0.005 to 0.1 M
Trichoderma reesei: L-xylulose reductase (EC 1.1.1.10), lxr3 (G0RH19). Source: A novel L-xylulose reductase essential for L-arabinose catabolism in Trichoderma reesei (PMID 23506391).
  - D-Sorbitol + NADP+ => D-Glucose + H+ + NADPH; recombinant; pH 8; Vmax 5.8e-05 katal g^-1, kcat 1.8 s^-1, concentration(NADP+) 0.001 M, Km(D-Sorbitol) 0.25 M, concentration(D-Sorbitol) 0.005 to 0.285 M
Trichoderma reesei: glycerol dehydrogenase (NADP+) (EC 1.1.1.72), gld1 (Q0GYU5). Source: Enzymes for the NADPH-dependent reduction of dihydroxyacetone and D-glyceraldehyde and L-glyceraldehyde in the mould Hypocrea jecorina (PMID 16930134).
  - H+ + D-Glucose + NADPH => D-Sorbitol + NADP+; recombinant; pH 7, 30 °C; concentration(NADPH) 0.0004 M, Vmax 0.00019 mol s^-1 g^-1, Km(D-Glucose) 0.47 M, kcat 6.8 s^-1, Vmax/Km(D-Glucose) 1.4e+04 M^-1 s^-1